# guanine nucleotide-binding protein G(T) subunit gamma-T1
KEGG ortholog K04548
Symbol: GNGT1

Pathways:
* Ras signaling pathway (map04014)
* Chemokine signaling pathway (map04062)
* Hormone signaling (map04081)
* Neuroactive ligand signaling (map04082)
* PI3K-Akt signaling pathway (map04151)
* Apelin signaling pathway (map04371)
* Circadian entrainment (map04713)
* Retrograde endocannabinoid signaling (map04723)
* Glutamatergic synapse (map04724)
* Cholinergic synapse (map04725)
* Serotonergic synapse (map04726)
* GABAergic synapse (map04727)
* Dopaminergic synapse (map04728)
* Phototransduction (map04744)
* map04900 (map04900)
* Relaxin signaling pathway (map04926)
* Morphine addiction (map05032)
* Alcoholism (map05034)
* Human cytomegalovirus infection (map05163)
* Kaposi sarcoma-associated herpesvirus infection (map05167)
* Human immunodeficiency virus 1 infection (map05170)
* Pathways in cancer (map05200)

Functional classification:
* KEGG Orthology (KO) > Brite Hierarchies > Protein families: signaling and cellular processes > GTP-binding proteins
* GTP-binding proteins > Heterotrimeric G-proteins > Gamma Subunits > Gamma [OT]

Genes in model organisms:
* Homo sapiens (human): GNGT1
* Mus musculus (house mouse): Gngt1
* Rattus norvegicus (rat): Gngt1
* Danio rerio (zebrafish): gngt1

References:
* Williams CJ et al. G protein gene expression during mouse oocyte growth and maturation, and preimplantation embryo development. PMID:8858601
